Reaction: taurohyocholate + [Oxidized NADPH---hemoprotein reductase] + H2O = [Reduced NADPH---hemoprotein reductase] + taurochenodeoxycholate + O2
Not balanced or not checked.
Compounds:
- taurohyocholate (MNXM1094293; chebi:58874), C26H44NO7S, charge -1, SMILES C[C@H](CCC(=O)NCCS(=O)(=O)[O-])[C@H]1CC[C@H]2[C@@H]3[C@H](O)[C@H](O)[C@@H]4C[C@H](O)CC[C@]4(C)[C@H]3CC[C@]12C
- [Oxidized NADPH---hemoprotein reductase] (MNXM729103; keggC:C03161)
- H2O (WATER; mnx:WATER), H2O, charge 0, SMILES [H]O[H]
- [Reduced NADPH---hemoprotein reductase] (MNXM728239; keggC:C03024)
- taurochenodeoxycholate (MNXM731821; chebi:9407), C26H44NO6S, charge -1, SMILES C[C@H](CCC(=O)NCCS(=O)(=O)[O-])[C@H]1CC[C@H]2[C@@H]3[C@H](O)C[C@@H]4C[C@H](O)CC[C@]4(C)[C@H]3CC[C@]12C
- O2 (MNXM735438; chebi:15379), O2, charge 0, SMILES O=O

The same reaction in each source database:
- KEGG: Taurochenodeoxycholate + [Reduced NADPH---hemoprotein reductase] + Oxygen <=> Taurohyocholate + [Oxidized NADPH---hemoprotein reductase] + H2O

Names: taurochenodeoxycholate,[reduced NADPH---hemoprotein reductase]:oxygen oxidoreductase (6alpha-hydroxylating); taurochenodeoxycholate 6alpha-hydroxylase
EC numbers: 1.14.14.57 (taurochenodeoxycholate 6alpha-hydroxylase)
Source identifiers: KEGG R07205
MetaNetX MNXR149802
